Peptidoglycan recycling in Escherichia coli O7:K1 (strain IAI39 / ExPEC)

Class: Cell wall biogenesis

Member: Anhydro-N-acetylmuramic acid kinase, gene anmK (ECIAI39_1415), UniProt B7NTZ2, EC 2.7.1.170
  1,6-anhydro-N-acetyl-beta-muramate + ATP + H2O = N-acetyl-D-muramate 6-phosphate + ADP + H(+) [RHEA:24952]
  Evidence for the pathway: by sequence model
Member: N-acetylmuramic acid 6-phosphate etherase, gene murQ (ECIAI39_2573), UniProt B7NPW4, EC 4.2.1.126
  N-acetyl-D-muramate 6-phosphate + H2O = N-acetyl-D-glucosamine 6-phosphate + (R)-lactate [RHEA:26410]
  Function: Specifically catalyzes the cleavage of the D-lactyl ether substituent of MurNAc 6-phosphate, producing GlcNAc 6-phosphate and D-lactate. Together with AnmK, is also required for the utilization of anhydro-N-acetylmuramic acid (anhMurNAc) either imported from the medium or derived from its own cell wall murein, and thus plays a role in cell wall recycling.
  Evidence for the pathway: by sequence model
Member: N-acetyl-D-glucosamine kinase, gene nagK (ECIAI39_2041), UniProt B7NKG0, EC 2.7.1.59
  N-acetyl-D-glucosamine + ATP = N-acetyl-D-glucosamine 6-phosphate + ADP + H(+) [RHEA:17417]
  Function: Catalyzes the phosphorylation of N-acetyl-D-glucosamine (GlcNAc) derived from cell-wall degradation, yielding GlcNAc-6-P.
  Evidence for the pathway: by sequence model
Member: Beta-hexosaminidase, gene nagZ (ECIAI39_2053), UniProt B7NKH2, EC 3.2.1.52
  Hydrolysis of terminal non-reducing N-acetyl-D-hexosamine residues in N-acetyl-beta-D-hexosaminides.
  Location: Cytoplasm
  Evidence for the pathway: by sequence model
